Relations of Homo sapiens MOG in Comparative Toxicogenomics Database, through Pathway Commons
Gene-to-gene relations here were derived automatically, often by joining two papers through a shared chemical. They need not mean that one gene acts on the other.

MOG has its state changed by CXCL8 [PMID 25435355, 28238931]; HSPA1A [PMID 25435355, 31730894].
MOG is affected by 2,3,7,8-tetrachlorodibenzodioxine [PMID 21296121, 33387578, 33956508]; Arsenic [PMID 25304211]; Vitamin E [PMID 19244175]; aflatoxin B1 [PMID 30157460]; benzo[a]pyrene [PMID 25435355, 27901495, 30157460]; bisphenol A [PMID 31601247]; bisphenol F [PMID 31601247]; formaldehyde [PMID 23649840]; fulvestrant [PMID 31601247]; ivermectin [PMID 32959892]; methotrexate [PMID 24449571]; testosterone [PMID 33359661]; zinc sulfate [PMID 16330358].